Automatic matches of the figure's words to Homo sapiens gene names (unchecked): NCF2, MAPK3, TRPC5, NCF1, MLC1, MAPK1, CYBA

Caption: Proposed signaling pathway between TRPC6 activation and TRPC5 externalization. Ca2+ entry through TRPC6 activates a kinase, leading to ERK phosphorylation. ERK then phosphorylates p47phox, leading to NADPH oxidase activation and production of ROS, which contribute to the phosphorylation of MLCK that is required for externalization of TRPC5. The components of this process may be localized in a “signalsome” of the plasma membrane (PM).
Paper: Integration of TRPC6 and NADPH oxidase activation in lysophosphatidylcholine-induced TRPC5 externalization. Pinaki Chaudhuri, et al. Am J Physiol Cell Physiol. 2017 Nov 1;313(5):C541-C555. PMC5792165, F9
Pathway figure: Proposed signaling pathway between TRPC6 activation and TRPC5 externalization
